Pathway figure: Proposed pathomechanisms involving choline metabolism in GSDIa
Paper: Multiomics approach provides insight into altered choline metabolism and liver injury in patients with glycogen storage disease type Ia. Francesca Pirozzi, et al. Sci Rep. 2025;15(NA). PMC12216020, F6
Automatic matches of the figure's words to Homo sapiens gene names (unchecked): CHDH, ALDH7A1, PC, SMS, BHMT, DMGDH

Caption: Proposed pathomechanisms involving choline metabolism in GSDIa. The increase in choline and the decrease in the choline-related metabolite TMAO, in parallel with an increase in the choline-related metabolite sarcosine, and the higher levels of PC, LysoPC, DG, SM and Cer obtained in our previous serum lipidomics study on the same cohort of patients with GSDIa, suggest an increased rate of the Kennedy pathway and, simultaneously, of the SM and Lands cycles in GSDIa. In this context, the role of PC in the Cer/SM balance is crucial: phosphocholine is transferred from PC to Cer via SMS and subsequently released as diacylglycerols. This process is coupled to the hydrolysis of SM to Cer by sphingomyelinase. In addition, PC promotes the increase of LysoPC in the Lands cycle through its hydrolysis mediated by PLA2. Choline is also a methyl group donor in homocysteine metabolism through its conversion to betaine and its metabolism to dimethylglycine. The increase in serum sarcosine levels from dimethylglycine can be explained as compensation for the increased levels of choline converted to PC in the Kennedy pathway. Metabolites detected and identified as elevated are shown in red; those detected and identified as decreased are shown in blue. The presence of an asterisk refers to metabolites that were found to be differentially abundant in our previous lipidomics study18 performed on the same cohort of GSDIa patients. Metabolites that were measured and found not to be differentially abundant are indicated by a yellow colouring. Abbreviations. ALDH7A1, betaine aldehyde dehydrogenase; BHMT, betaine-homocysteine S-methyltransferase; CCT, phosphocholine cytidylyltransferase; CHDH, choline dehydrogenase; CK, choline kinase; CPT, cholinephosphotransferase; DMGDH, dimethylglycine dehydrogenase; FMOs, flavin monooxygenase enzymes; LPCAT, Lysophosphatidylcholine acyltransferase; PLA2, Phospholipase A2; SMS, sphingomyelin synthase
